MNXR155075: reaction in the MetaNetX namespace

Reaction: CDP-1,2-dihexadecanoylglycerol (MNXM1092681) + diphosphate (MNXM11) = 1,2-dihexadecanoyl-sn-glycerol 3-phosphate (MNXM1092872) + CTP (MNXM1103718)
Not balanced or not checked.
Compounds:
- CDP-1,2-dihexadecanoylglycerol (MNXM1092681; biggM:cdpdhexdecglc)
- diphosphate (MNXM11; chebi:33019), HO7P2, charge -3, SMILES [H]OP(=O)([O-])OP(=O)([O-])[O-]
- 1,2-dihexadecanoyl-sn-glycerol 3-phosphate (MNXM1092872; biggM:dhex12decg3p)
- CTP (MNXM1103718; chebi:37563), C9H12N3O14P3, charge -4, SMILES NC1=NC(=O)N([C@@H]2O[C@H](COP(=O)([O-])OP(=O)([O-])OP(=O)([O-])[O-])[C@@H](O)[C@H]2O)C=C1

The same reaction in each source database:
- BiGG CDHG: Diphosphate + CDP-1,2-dihexadecanoylglycerol = CTP C9H12N3O14P3 + 1,2-dihexadecanoyl-sn-glycerol 3-phosphate
